Pathway: lipopolysaccharide biosynthesis
Organism: Bartonella quintana (strain Toulouse) (Rochalimaea quintana)

Class: Bacterial outer membrane biogenesis

Member: 2-dehydro-3-deoxyphosphooctonate aldolase, gene kdsA (BQ04870), UniProt Q6G026, EC 2.5.1.55
  D-arabinose 5-phosphate + phosphoenolpyruvate + H2O = 3-deoxy-alpha-D-manno-2-octulosonate-8-phosphate + phosphate [RHEA:14053]
  Location: Cytoplasm
  Evidence for the pathway: by sequence model
Member: 3-deoxy-manno-octulosonate cytidylyltransferase, gene kdsB (BQ02230), UniProt Q6G0M4, EC 2.7.7.38
  3-deoxy-alpha-D-manno-oct-2-ulosonate + CTP = CMP-3-deoxy-beta-D-manno-octulosonate + diphosphate [RHEA:23448]
  Location: Cytoplasm
  Evidence for the pathway: by sequence model
